A biochemical reaction

## Equation
2-Carboxybenzaldehyde + NAD+ + H2O <=> Phthalate + NADH + H+

## Compounds
* H2O (C00001, H2O)
* NAD+ (C00003, C21H28N7O14P2)
* NADH (C00004, C21H29N7O14P2)
* H+ (C00080, H)
* Phthalate (C01606, C8H6O4)
* 2-Carboxybenzaldehyde (C03057, C8H6O3)

## Substrate-product pairs
* NAD+ / NADH (RC00001)
* Phthalate / 2-Carboxybenzaldehyde (RC00075)

## Pathways
* Polycyclic aromatic hydrocarbon degradation (map00624)
* Microbial metabolism in diverse environments (map01120)

The reaction described above: 2-formylbenzoate:NAD+ oxidoreductase
KEGG reaction R05643

## Enzymes
* 2-formylbenzoate dehydrogenase (EC 1.2.1.78)

## Orthologs
* 2-formylbenzoate dehydrogenase (phdK, K18275)

## Cross-references
* RHEA: 27301
